MNXR152311: UDPglucose:arylamine N-D-glucosyltransferase

Reaction: UDP + alpha-D-glucosyllipopolysaccharide = UDP-alpha-D-glucose + LPS
Not balanced or not checked.
EC numbers: 2.4.1.73 (lipopolysaccharide glucosyltransferase II)

The same reaction in each source database:
- ModelSEED rxn06066 (UDPglucose:arylamine N-D-glucosyltransferase; R01995): UDP-glucose + LPS = UDP + alpha-D-Glucosyllipopolysaccharide
